Reaction: oxalate [side 1] = oxalate [side 2]
Mass and charge balanced. Transport between compartments.
Compounds:
- oxalate (MNXM291; chebi:30623), C2O4, charge -2, SMILES O=C([O-])C(=O)[O-]

The same reaction in each source database:
- BiGG: Oxalate [model boundary] = Oxalate [extracellular]
- BiGG: Oxalate [cytosol] = Oxalate [extracellular]
- BiGG: Oxalate [cytosol] = Oxalate [peroxisome]
- BiGG: Oxalate [periplasm] = Oxalate [extracellular]
- Rhea: oxalate(in) = oxalate(out)
- SABIO-RK: Oxalate [inside] <=> Oxalate [outside]
- VMH: oxalate(2-) [cytosol] => oxalate(2-) [extracellular]
- VMH: oxalate(2-) [cytosol] => oxalate(2-) [periplasm]
- VMH: oxalate(2-) [extracellular] => oxalate(2-) [periplasm]
- VMH: oxalate(2-) [peroxisome] => oxalate(2-) [cytosol]

Names: Oxalate exchange; OXAt 1; Oxalate transport out of peroxisome; Oxalate:Formate antiporter (extracellular to periplasm)

Source identifiers: BiGG EX_oxa_e, BiGG OXAt_1, BiGG OXAtp, BiGG OXFOtex, Rhea 76199, SABIO-RK 14090, VMH OXAte, VMH OXAtepp, VMH OXAtex, VMH OXAtp
MetaNetX MNXR102238
